# Ms
Organism: Drosophila melanogaster
Protein name: Dromyosuppressin

Receptors in cell-cell communication lists:
MsR1: listed by FlyPhoneDB, FlyPhoneDB2; other; high rank; annotation
MsR2: listed by FlyPhoneDB, FlyPhoneDB2; other; high rank; annotation